# protein involved in ribonucleotide reduction
KEGG ortholog K03647
Symbol: nrdI

## Functional classification
- KEGG Orthology (KO) > Not Included in Pathway or Brite > Unclassified: metabolism > Nucleotide metabolism

## Genes in model organisms
- Escherichia coli K-12 MG1655: nrdI
- Bacillus subtilis subsp. subtilis 168: nrdI
- Mycobacterium tuberculosis H37Rv: nrdI

## Cross-references
- COG: COG1780
